Relations of Homo sapiens SNORA80B in Comparative Toxicogenomics Database, through Pathway Commons

SNORA80B is affected by 3,3',5,5'-tetrabromobisphenol A [PMID 33476716]; benzo[a]pyrene [PMID 27901495, 32234424]; leflunomide [PMID 28988120]; valproic acid [PMID 29154799]; versicolorin A [PMID 32106047].